Relations of Homo sapiens DDX11 in Comparative Toxicogenomics Database, through Pathway Commons
Gene-to-gene relations here were derived automatically, often by joining two papers through a shared chemical. They need not mean that one gene acts on the other.

DDX11 has its expression controlled by INS [PMID 28628672].
DDX11 is affected by 3-isobutyl-1-methyl-7H-xanthine [PMID 28628672]; Arsenic [PMID 25304211]; N(alpha)-methyl-L-tryptophan [PMID 31054353]; acrylamide [PMID 32763439]; aflatoxin B1 [PMID 27153756, 30157460]; all-trans-retinoic acid [PMID 33167477]; amphotericin B [PMID 28534445]; benzo[a]pyrene [PMID 32234424]; benzo[e]pyrene [PMID 30157460]; bisphenol A [PMID 28196854, 28628672, 29275510, 32156529]; bortezomib [PMID 20977926]; butanal [PMID 26079696]; calcitriol [PMID 21592394]; cobalt dichloride [PMID 19376846]; coumestrol [PMID 19167446]; dexamethasone [PMID 28628672]; dioxygen [PMID 26516004]; ethyl methanesulfonate [PMID 23649840]; gold molecular entity [PMID 34973136]; indometacin [PMID 28628672]; lead(0) [PMID 28903495]; leflunomide [PMID 28988120]; malathion [PMID 32069766]; methapyrilene [PMID 30157460]; methyl methanesulfonate [PMID 23649840].
DDX11 is affected by perfluorohexanesulfonic acid [PMID 25812627]; perfluorononanoic acid [PMID 25812627]; quercetin [PMID 21632981]; silicon dioxide [PMID 34973136]; sodium arsenite [PMID 34032870]; sulindac sulfide [PMID 16184548]; sunitinib [PMID 31533062]; tert-butyl hydroperoxide [PMID 15336504]; testosterone [PMID 21592394]; titanium dioxide [PMID 34973136]; trichostatin A [PMID 23770000].